Possible Caenorhabditis elegans genes, matched automatically to the figure's text: coq-1, coq-2, coq-3, coq-6, clk-1, coq-5
Possible Homo sapiens genes, matched automatically to the figure's text: COQ2, COQ3, COQ6, COQ5

Caption: The length of the polyisoprenoid chain of Q, designated by n, varies depending on the species; n = 6 in S. cerevisiae, 9 in C. elegans, and 10 in H. sapiens. In S. cerevisiae, there are nine identified Coq proteins necessary for the synthesis of QH2 from dimethylallyl diphosphate and isopentenyl diphosphate precursors. The enzymatic functions of Coq4, Coq6, Coq8 and Coq9 polypeptides have yet to be characterized. Molecular oxygen and AdoMet are proposed donors for the hydroxy and methyl group, respectively (). CLK-1 is the C. elegans Coq7 homologue.
Paper: Endogenous Synthesis of Coenzyme Q in Eukaryotes. UyenPhuong C. Tran, et al. Mitochondrion. ;7(Suppl):S62-S71. PMC1974887, F1
Pathway figure: Endogenous Synthesis of Coenzyme Q in Eukaryotes
